A KEGG ortholog group

Reactions catalysed
3-Dehydroshikimate <=> 3,4-Dihydroxybenzoate + H2O (R01627)

Pathways
Phenylalanine, tyrosine and tryptophan biosynthesis (map00400)
Metabolic pathways (map01100)
Biosynthesis of secondary metabolites (map01110)

Functional classification
Enzymes > 4. Lyases > 4.2  Carbon-oxygen lyases > 4.2.1  Hydro-lyases > 4.2.1.118  this ortholog

Name of this ortholog: 3-dehydroshikimate dehydratase
KEGG ortholog K09483
Symbol: quiC
EC: 4.2.1.118

Cross-references
GO: 0046565

References
Elsemore DA and Ornston LN. Unusual ancestry of dehydratases associated with quinate catabolism in Acinetobacter calcoaceticus. J Bacteriol 177:5971-8 (1995) PMID:7592351
